leukotriene-B4 20-monooxygenase
EC 1.14.14.94
Class: Oxidoreductases > Acting on paired donors, with incorporation or reduction of molecular oxygen > With reduced flavin or flavoprotein as one donor, and incorporation of one atom of oxygen into the other donor
Systematic name: (6Z,8E,10E,14Z)-(5S,12R)-5,12-dihydroxyicosa-6,8,10,14-tetraenoate,[reduced NADPH---hemoprotein reductase]:oxygen oxidoreductase (20-hydroxylating)
Also called: leukotriene-B4 20-hydroxylase; leucotriene-B4 omega-hydroxylase; LTB4 20-hydroxylase; LTB4 omega-hydroxylase; CYP4F2 (gene name); CYP4F3 (gene name)

Reaction
  (6Z,8E,10E,14Z)-(5S,12R)-5,12-dihydroxyicosa-6,8,10,14-tetraenoate + [reduced NADPH---hemoprotein reductase] + O2 = (6Z,8E,10E,14Z)-(5S,12R)-5,12,20-trihydroxyicosa-6,8,10,14-tetraenoate + [oxidized NADPH---hemoprotein reductase] + H2O

Reactions in KEGG
  Leukotriene B4 + [Reduced NADPH---hemoprotein reductase] + Oxygen <=> 20-OH-Leukotriene B4 + [Oxidized NADPH---hemoprotein reductase] + H2O (R03866)

Substrates
  (6Z,8E,10E,14Z)-(5S,12R)-5,12-dihydroxyicosa-6,8,10,14-tetraenoate; [reduced NADPH---hemoprotein reductase]; O2

Products
  (6Z,8E,10E,14Z)-(5S,12R)-5,12,20-trihydroxyicosa-6,8,10,14-tetraenoate; [oxidized NADPH---hemoprotein reductase]; H2O

Pathways
  Arachidonic acid metabolism (map00590)

Comment
  A cytochrome P-450 (heme-thiolate) protein found in mammals.

Orthologs
  phylloquinone omega-hydroxylase / docosahexaenoic acid omega-hydroxylase / leukotriene-B4 20-monooxygenase (CYP4F2_3, K17726): human CYP4F3, CYP4F2

History
  EC 1.14.14.94 created 1989 as EC 1.14.13.30, transferred 2018 to EC 1.14.14.94

References
  Romano MC et al. Biochemical characterization of hepatic microsomal leukotriene B4 hydroxylases. J Biol Chem 262:1590-5 (1987) PMID:3027095
  Shak S and Goldstein IM. Leukotriene B4 omega-hydroxylase in human polymorphonuclear leukocytes. Partial purification and identification as a cytochrome P-450. J Clin Invest 76:1218-28 (1985) PMID:4044832
  Soberman RJ et al. Identification and functional characterization of leukotriene B4 20-hydroxylase of human polymorphonuclear leukocytes. Proc Natl Acad Sci U S A 82:2292-5 (1985) PMID:2986111
